Curated chemical-gene interactions, Comparative Toxicogenomics Database
Organism: Cyprinus carpio

The compound results in decreased expression of mRNA:
- ELA2, ZIC5 (PMID 16835292)

Compound: vinclozolin (MeSH C025643)
